N-acetylneuraminate degradation in Escherichia coli (strain SE11)

Class: Amino-sugar metabolism

Sub-pathway: D-fructose 6-phosphate from N-acetylneuraminate
Step 1 of 5: N-acetylneuraminate lyase, gene nanA (ECSE_3504), UniProt B6I1U3, EC 4.1.3.3
  aceneuramate = aldehydo-N-acetyl-D-mannosamine + pyruvate [RHEA:23296]
  Location: Cytoplasm
  Evidence for the pathway: by sequence model
Step 2 of 5: N-acetylmannosamine kinase, gene nanK (ECSE_3501), UniProt B6I1U0, EC 2.7.1.60
  an N-acyl-D-mannosamine + ATP = an N-acyl-D-mannosamine 6-phosphate + ADP + H(+) [RHEA:23832]
  Evidence for the pathway: by sequence model
Step 3 of 5: N-acetylmannosamine-6-phosphate 2-epimerase, gene nanE (ECSE_3502), UniProt B6I1U1, EC 5.1.3.9
  an N-acyl-D-mannosamine 6-phosphate => an N-acyl-D-glucosamine 6-phosphate [RHEA:23932]
  aldehydo-N-acetyl-D-mannosamine 6-phosphate => N-acetyl-D-glucosamine 6-phosphate [RHEA:25257]
  Evidence for the pathway: by sequence model
Step 5 of 5: Glucosamine-6-phosphate deaminase, gene nagB (ECSE_0738), UniProt B6HYN6, EC 3.5.99.6
  alpha-D-glucosamine 6-phosphate + H2O = beta-D-fructose 6-phosphate + NH4(+) [RHEA:12172]
  Regulation: Allosterically activated by N-acetylglucosamine 6-phosphate (GlcNAc6P).
  Function: Catalyzes the reversible isomerization-deamination of glucosamine 6-phosphate (GlcN6P) to form fructose 6-phosphate (Fru6P) and ammonium ion.
  Evidence for the pathway: by sequence model
